A KEGG ortholog group

[Pathways]
- MAPK signaling pathway - yeast (map04011)

[Functional classification]
- KEGG Orthology (KO) > Brite Hierarchies > Protein families: metabolism > Protein phosphatases and associated proteins
- Enzymes > 3. Hydrolases > 3.1  Acting on ester bonds > 3.1.3  Phosphoric-monoester hydrolases > 3.1.3.16  protein-serine/threonine phosphatase
- Protein phosphatases and associated proteins > Protein serine/threonine phosphatases > Mg2+- or Mn2+- dependent protein phosphatases (PPMs) > PPM1 phosphatases (PP2C)

The ortholog described above: protein phosphatase PTC1
KEGG ortholog K19704
Symbol: PTC1
EC: 3.1.3.16

[Genes in model organisms]
- Saccharomyces cerevisiae (budding yeast): PTC1
- Schizosaccharomyces pombe (fission yeast): ptc1

[Cross-references]
- COG: COG0631
- GO: 0004722

[References]
- Gonzalez A et al. Transcriptional profiling of the protein phosphatase 2C family in yeast provides insights into the unique functional roles of Ptc1. J Biol Chem 281:35057-69 (2006) doi:10.1074/jbc.M607919200
